Delta(24)-sterol reductase (DIM, UniProt Q39085)

Organism: Arabidopsis thaliana
EC: 1.3.1.72

Function:
Plays a critical role in the general process of plant cell elongation. Involved in the synthesis of campesterol, an early precursor of brassinolide. Required for the conversion of 24-methylenecholesterol to campesterol and for the conversion of isofucosterol to sitosterol. Necessary for both the isomerization and reduction of 24-methylenecholesterol. Regulate indirectly phytochrome-mediated light responses through the modulation of brassinosteroid biosynthesis.

Reactions catalysed:
Lanosterol + NADPH + Hydrogen Ion <=> 24,25-Dihydrolanosterol + NADP
4,4-Dimethyl-5a-cholesta-8,24-dien-3-b-ol + NADPH + Hydrogen Ion <=> 4,4-Dimethyl-5a-cholesta-8-en-3b-ol + NADP
24-Methylenecholesterol + NADPH + Hydrogen Ion => Campesterol + NADP
24-Methylenecholesterol + NADPH + Hydrogen Ion => 24-epi-Campesterol + NADP
Avenasterol + NADPH + Hydrogen Ion => β-Sitosterol + NADP
Zymosterol intermediate 2 + NADPH + Hydrogen Ion <=> 5a-Cholest-8-en-3b-ol + NADP
Lathosterol + NADP <=> 5a-Cholesta-7,24-dien-3b-ol + NADPH + Hydrogen Ion
7-Dehydrodesmosterol + NADPH + Hydrogen Ion <=> 7-Dehydrocholesterol + NADP
Cholesterol + NADP <=> Desmosterol + Hydrogen Ion + NADPH